Causal activity model. Organism: Saccharomyces cerevisiae S288C.

Other statements:
- ADY3 (located in peroxisome) [direct assay: PMID 36164978]

Gene products: ADY3

Model: enabled by ADY3 Scer